YES1: pathway-derived functional interactions
Reactome functional interaction network. Organism: Homo sapiens.

YES1 acts on [activation, catalysis] RAC1, RHOA.
YES1 acts on [activation, inhibition] GNAI2.
YES1 acts on [activation, same complex, same reaction, shared input] EPHA3, EPHA4.
YES1 acts on [activation, same complex, shared input] ARHGEF7, BCAR1, CBL, GIT2, NCK1, NCK2, NGEF, PAK1, PLCG1, PTK2, PXN, STAT3, VAV2.
YES1 acts on [activation, same reaction] CDC42, EFNA1, EPHA1, EPHA2.
YES1 acts on [activation] ABL1, ACTN1, AFDN, BMX, DAPP1, DOK1, EGF, EGFR, MAPK11, MAPK14, PAK2, PAK4, PRKCD, RAPGEF1, RRAS, SNCA, TRPV6.
YES1 acts on [catalysis, same complex, shared input] CD80, CD86, CTLA4, FYN.
YES1 acts on [catalysis, same complex] SYK.
YES1 acts on [catalysis, shared input] RPS27A, UBA52, UBB, UBC.
YES1 acts on [catalysis] CD247, CD28, CD3G, FCGR1A, FCGR2A, FCGR3A, IGHG1, IGHG2, IGHG3, IGHG4, IGHV, IGHV1-2, IGHV1-46, IGHV1-69, IGHV2-5, IGHV2-70, IGHV3-11, IGHV3-13, IGHV3-23, IGHV3-30, IGHV3-33, IGHV3-48, IGHV3-53, IGHV3-7, IGHV3-9, IGHV4-34, IGHV4-39, IGHV4-59, IGHV7-81, IGKC, IGKV1-12, IGKV1-16, IGKV1-17, IGKV1-33, IGKV1-39, IGKV1-5, IGKV1D-12, IGKV1D-16, IGKV2-29, IGKV2-30, IGKV2D-28, IGKV2D-30, IGKV2D-40, IGKV3-11, IGKV3-15, IGKV3-20, IGKV3D-20, IGKV4-1, IGKV5-2, IGLC1, IGLC2, IGLC3, IGLC6, IGLC7, IGLV, IGLV1-40, IGLV1-44, IGLV1-47, IGLV1-51, IGLV2-11, IGLV2-14, IGLV2-23, IGLV2-8, IGLV3-1, IGLV3-19, IGLV3-21, IGLV3-25, IGLV3-27, IGLV6-57, IGLV7-43, KRAS, LCK, PECAM1, V1-11, V1-13, V1-16, V1-20, V1-3, V1-5, V1-7, V1-9, V2-11, V2-15, V2-17, V2-19, V2-8, V3-2, V3-3, V3-4, V4-1, V4-2, V4-6, V5-1, V5-4, V5-6, VAV1.
YES1 acts on and is acted on by [activation, same complex] EFNB1, EPHB1, EPHB2.
YES1 acts on and is inhibited (-) by [activation, inhibition] GNAI1, GNAI3, GNAO1, GNAZ, RGS1.
YES1 is acted on by [activation, same complex, same reaction, shared input] PDGFB, PDGFRB.
YES1 is acted on by [activation] CRIPTO, CSK, FZD2, GPC1, PTK2B, PTPN13, S1PR1, WNT5A.
YES1 is acted on by [expression control] EGR1, EP300, FOXA1, FOXA2, SP1.
YES1 is functionally linked, without direction, to [same complex, same reaction, shared input] JAK2.
YES1 is functionally linked, without direction, to [same complex, shared input] ARHGAP35, BTK, CAPN2, CRK, CSF1, CSF1R, DCC, DOCK1, EFNA5, ELMO1, EPHA5, EPHA6, EPHA7, GAB2, GAB3, GRAP2, GRB2, GRB7, GRIN1, GRIN2B, HCK, IL34, INPP5D, INPPL1, ITGAV, ITGB5, ITK, KIT, KITLG, LYN, MAPK1, MAPK8IP3, NTN1, PIK3CA, PIK3CB, PIK3CD, PIK3R1, PLCG2, PTPN11, PTPN21, RASA1, SH2B2, SH3GL1, SHC1, SOS1, SRC, STAT1, STAT5A, STAT5B, THOC5, TIAM1, UNC5C, VAV3, VCL, YAP1.
YES1 is functionally linked, without direction, to [same complex] BLNK, LAT, ZAP70.
YES1 is functionally linked, without direction, to [same reaction] CXCL12, CXCR4, F2RL2, GNB1, GNG2, PARD6A, PRKCE.
YES1 is inhibited by (-) [inhibition] SLA.